Automatic matches of the figure's words to Homo sapiens gene names (unchecked): CGAS, SUMO3, SUMO1, TRIM38, SENP2, SENP7, TBK1, IRF3
Automatic matches of the figure's words to Mus musculus gene names (unchecked): Cgas, Sumo3, Sumo1, Trim38, Senp2, Senp7, Tbk1, Irf3

Caption: SUMOylation of the cGAS–STING pathway. A) The cGAS‐STING signaling pathway. cGAS senses dsDNA and synthesizes cGAMP as the secondary messenger to transduce the signal to the adapter protein STING. STING is activated and translocates from the ER to the Golgi apparatus, leading to the recruitment and phosphorylation of the transcription factors IRF3 and NF‐κB through the TBK1 and IKK complex, which ultimately triggers the production of type I interferons and proinflammatory cytokines. B) SUMOylation of cGAS and STING.
Paper: SUMOylation in Viral Replication and Antiviral Defense. Yao Fan, et al. Adv Sci (Weinh). 2022 Mar;9(7):2104126. PMC8895153, F4
Pathway figure: SUMOylation in Viral Replication and Antiviral Defense
